Zc3h12d (MGI:MGI:3045313)
Organism: Mus musculus
Type: Gene Ontology causal activity model

Annotated activities:
- Zc3h12d acts causally upstream of or within mRNA catabolic process (input Il2) [mutant phenotype: PMID 24415781]
- Zc3h12d acts causally upstream of or within mRNA catabolic process (input Il10) [mutant phenotype: PMID 24415781]
- Zc3h12d acts causally upstream of or within negative regulation of T cell proliferation [mutant phenotype: PMID 24415781]
- Zc3h12d acts causally upstream of or within mRNA catabolic process (input Il6) [mutant phenotype: PMID 24415781]
Other statements:
- Zc3h12d (located in P-body) [sequence orthology: GO_REF:0000008]